TRPV4 Mechanotransduction in Fibrosis
TRPV4 Mechanotransduction in Fibrosis. Ravi K. Adapala, et al. Cells. 2021 Nov;10(11):3053. PMC8619244, F2

TGF-β signaling fibroblasts differentiation into myofibroblasts. TGF-β is the major soluble factor implicated in fibroblast differentiation. The canonical pathway includes binding of TGF-β to the TGF-β receptors resulting in the activation of SMAD2/3, which forms a complex with SMAD4, translocates to nucleus, and induces fibrotic gene expression. In contrast, non-canonical pathway includes p38 MAPK/JNK pathway, which activates Jun/Fos-dependent fibrotic gene expression. α-SMA = α-smooth muscle actin; TGF-β = transforming growth factor β; TGFβR = transforming growth factor β receptor.

Possible Homo sapiens genes, matched automatically to the figure's text: SMAD2, SMAD3, SMAD4, JUN, MAP3K7, FOS
